ATP6V1G2 (Homo sapiens): relations recorded in Comparative Toxicogenomics Database

ATP6V1G2 is affected by Gold [PMID 36057382]; benzo[a]pyrene [PMID 27901495]; cadmium atom [PMID 35301059]; cypermethrin [PMID 27704156]; disodium selenite [PMID 18175754]; doxorubicin [PMID 29803840]; formaldehyde [PMID 27664576]; lead(0) [PMID 28903495]; methylmercury chloride [PMID 28001369]; rotenone [PMID 29428530]; silicon dioxide [PMID 25895662]; sunitinib [PMID 31533062]; urethane [PMID 28818685]; valproic acid [PMID 25979313].